Regulated entity: 18-hydroxycorticosterone
Type: small molecule
Organism: Homo sapiens
Identifier: CHEBI:16485

Curated causal relations that act on it:
- CYP11B2 (Cytochrome P450 11B2, mitochondrial) up-regulates the quantity of 18-hydroxycorticosterone (small molecule) by chemical modification.
  Evidence (PMID 33117906; Homo sapiens, zona glomerulosa): The zona glomerulosa lacks the 17alpha-hydroxylase enzyme, committing pregnenolone to the exclusive production of aldosterone. In the adrenal steroidogenic pathway, 21-hydroxylase (P450c21) catalyzes the conversion of 17-hydroxyprogesterone (17OHP) to 11-deoxycortisol to form cortisol and the conversion of progesterone to 11-deoxycorticosterone to form aldosterone
- corticosterone (small molecule) up-regulates the quantity of 18-hydroxycorticosterone (small molecule) as its precursor.
  Evidence (PMID 33117906; Homo sapiens, zona glomerulosa): The zona glomerulosa lacks the 17alpha-hydroxylase enzyme, committing pregnenolone to the exclusive production of aldosterone. In the adrenal steroidogenic pathway, 21-hydroxylase (P450c21) catalyzes the conversion of 17-hydroxyprogesterone (17OHP) to 11-deoxycortisol to form cortisol and the conversion of progesterone to 11-deoxycorticosterone to form aldosterone